Pathway figure: Gli2 Acetylation at Lysine 757 Regulates Hedgehog-Dependent Transcriptional Output by Preventing Its Promoter Occupancy
Paper: Gli2 Acetylation at Lysine 757 Regulates Hedgehog-Dependent Transcriptional Output by Preventing Its Promoter Occupancy. Sonia Coni, et al. PLoS One. 2013;8(6):e65718. PMC3675076, Figure 5
Automatic matches of the figure's words to Homo sapiens gene names (unchecked): SMO, GLI2, HDAC1, GLI1

Caption: Following Hh/Ptch interaction, Smo triggers a signaling cascade leading to Gli2 deacetylation and to the inhibition of the βTrCP-regulated balance between Gli2R and full length Gli2 (Gli2A). Both events contributes to the early signal-dependent activation of the Hh pathway. Once activated, Gli2 promotes transcription of Gli1, whose activity is also regulated by Hh-induced HDAC1-mediated deacetylation, thus generating a positive feedback loop (late activation).
